Organism: Homo sapiens
Source: DisGeNet, disease

Members (2):
1. PAX5, SETD2

Category: LEUKEMIA, B-CELL ACUTE LYMPHOBLASTIC, SUSCEPTIBILITY TO